Subunit: ASB9
Organism: Homo sapiens

Complexes listed under this subunit:
- HT_DM_Cluster144: ASB14, POTEC, TRPA1, ANKRD44, ASB5, ASB11, ASB10, CTTNBP2, ANKRD7, ASB9, MSANTD3, ASB16, ASB2, ANKRD30A, ASB4, ASB3 [Compleat; PMID 22036573]